Enzyme: glutathione gamma-glutamylcysteinyltransferase
EC 2.3.2.15
Class: Transferases > Acyltransferases > Aminoacyltransferases
Systematic name: glutathione:poly(4-glutamyl-cysteinyl)glycine 4-glutamylcysteinyltransferase
Also called: phytochelatin synthase; gamma-glutamylcysteine dipeptidyl transpeptidase

[Reaction]
glutathione + [Glu(-Cys)]n-Gly = Gly + [Glu(-Cys)]n+1-Gly

[Reactions in KEGG]
Glutathione + [Glu(-Cys)]n-Gly <=> Glycine + [Glu(-Cys)]n+1-Gly (R03956)

[Substrates]
glutathione; [Glu(-Cys)]n-Gly

[Products]
Gly; [Glu(-Cys)]n+1-Gly

[Orthologs]
glutathione gamma-glutamylcysteinyltransferase (K05941): Arabidopsis PCS2, CAD1

[History]
EC 2.3.2.15 created 1992

[References]
Grill E et al. Phytochelatins, the heavy-metal-binding peptides of plants, are synthesized from glutathione by a specific gamma-glutamylcysteine dipeptidyl transpeptidase (phytochelatin synthase). Proc Natl Acad Sci U S A 86:6838-6842 (1989) PMID:16594069
